Curated chemical-gene interactions, Comparative Toxicogenomics Database
Organism: Sus scrofa

The compound results in increased expression of mRNA:
- HSP90B1, HSPA5 (PMID 17464326)

Compound: nickel acetate (MeSH C119536)
